# Acrosome_assembly
Type: phenotype
Organism: Homo sapiens
Identifier: SIGNOR-PH156

Curated causal relations that act on it:
- DYDC1 (DPY30 domain-containing protein 1) up-regulates Acrosome_assembly (phenotype) (indirect).
  Evidence (PMID 19545932; Homo sapiens): Knockdown of Dydc1 blocks spermatogenesis and acrosome biogenesis
- KATNAL2 (Katanin p60 ATPase-containing subunit A-like 2) up-regulates Acrosome_assembly (phenotype) (indirect).
  Evidence (PMID 28347630; Homo sapiens): The majority of elongated spermatids also displayed a detached acrosome (Fig 5B), indicating that KATNAL2, or KATNAL2-regulated structures, have a role in the deposition of 'adhesive components' into the acroplaxome. The acroplaxome is an electron dense structure that overlies the anterior pole of the sperm nucleus and is thought to play a pivotal role in acrosome formation and attachment. These data strongly suggest that KATNAL2 is required for multiple aspects of male haploid germ cell development, and depending on the cellular context, KATNAL2 may act in either a KATNB1-dependent (manchette function) and KATNB1-independent manner (acrosome and axoneme development).